Metergoline
Mus musculus, Comparative Toxicogenomics Database, MeSH D008711

Metergoline results in increased activity of protein:
- Ddc (PMID 16415089)

Interactions in context:
- [Metergoline binds to and results in decreased activity of HTR2A protein] which results in decreased susceptibility to Cocaine (PMID 10764922)
